# NES
Type: protein
Organism: Homo sapiens
Identifier: P48681
Protein name: Nestin

Curated causal relations that act on it:
CDK5 (Cyclin-dependent kinase 5) acts, with unknown effect, on NES by phosphorylation at Thr1299 (GETLPDStPLGFYLR), Thr315 (AENSRLQtPGGGSKT).
  Evidence (PMID 12832492; Mus musculus): We identify nestin as a novel in vivo target for cdk5 and p35 kinase, a critical signaling determinant in development. Two cdk5-specific phosphorylation sites on nestin, Thr-1495 and Thr-316, were established, the latter of which was used as a marker for cdk5-specific phosphorylation in vivo.   Cdk5 activity is necessary for differentiation and the concomitant nestin reorganization in C2C12 myoblasts.